Symbiotic relationship between Caenorhabditis elegans and members of its microbiome contributes to worm fitness and lifespan extension
The symbiotic relationship between Caenorhabditis elegans and members of its microbiome contributes to worm fitness and lifespan extension. Orçun Haçariz, et al. BMC Genomics. 2021;22:364. PMC8136213, F7

Proposed model of interactions between the worm and its associated microbiome. The active form of bacterial vitamin B6, pyridoxal-5P (PLP), is a required cofactor of cysteine synthases (cysl) of the worm for the enzyme activity. Identification of multiple homologs (serC_1–4 and pdxA2_1–3) in the specific route of vitamin B6 de novo pathway (conversion of D-erythrose 4-P to 3-amino-1-hydroxyacetone 1-P4) in the native bacterial isolates, as determined by nanopore sequencing, and identification of multiple isomers (cysl-1-4) for cysteine synthesis in the host, as determined by RNAseq, demonstrate the critical importance of the interspecies relationship. In this proposed model, vitamin B6 is linked to cellular detoxication through GSTs, which is accompanied with the regulation of TGF-beta and Wnt signaling pathways, where C. elegans genes, with human homologs, are regulated. Bacterial genes are highlighted with bold and italic to indicate the relation to Chryseobacterium sp. CHNTR56 MYb120 and Comamonas sp. 12022 MYb131, respectively. The sequential order for the enzymatic steps is indicated with super script in parenthesis. Red arrow indicates up regulation and blue arrow indicates down-regulation. *: confirmed by RNAseq. ^: reverse gene expression (compared to the other enriched genes in the indicated pathway). ǂ: supported by the downregulation of hsp-16.2 (detected by RNAseq)

Text mining of the figure suggests these Homo sapiens genes: PNP, CYS1, PDK1, SGK1, MT-RNR2, RNR2, FMO2
